MNXR200783: reaction in the MetaNetX namespace

Reaction: holo-[peptidyl-carrier protein] + L-tryptophyl-5'-AMP = L-tryptophyl-[peptidyl-carrier protein] + AMP
Not balanced or not checked.
Compounds:
- holo-[peptidyl-carrier protein] (MNXM1090317; rheaG:11480)
- L-tryptophyl-5'-AMP (MNXM1100535; chebi:144939), C21H23N7O8P, charge -1, SMILES NC1=NC=NC2=C1N=CN2[C@@H]1O[C@H](COP(=O)([O-])OC(=O)[C@@H](N)CC2=CNC3=C2C=CC=C3)[C@@H](O)[C@H]1O
- L-tryptophyl-[peptidyl-carrier protein] (MNXM1563208; rheaG:15937)
- AMP (MNXM728294; chebi:456215), C10H12N5O7P, charge -2, SMILES NC1=NC=NC2=C1N=CN2[C@@H]1O[C@H](COP(=O)([O-])[O-])[C@@H](O)[C@H]1O

The same reaction in each source database:
- Rhea 61796: L-tryptophyl-5'-AMP + holo-[peptidyl-carrier protein] = L-tryptophyl-[peptidyl-carrier protein] + AMP
